MNXR199907: reaction in the MetaNetX namespace

Reaction: S-adenosyl-L-homocysteine (MNXM1102167) + dTDP-4-dehydro-3-methyl-beta-L-rhamnose (MNXM1559809) + H(+) (MNXM1) = dTDP-4-dehydro-beta-L-rhamnose (MNXM1104310) + S-adenosyl-L-methionine (MNXM1363767)
Mass and charge balanced.
Compounds:
- S-adenosyl-L-homocysteine (MNXM1102167; chebi:57856), C14H20N6O5S, charge 0, SMILES NC1=NC=NC2=C1N=CN2[C@@H]1O[C@H](CSCC[C@H]([NH3+])C(=O)[O-])[C@@H](O)[C@H]1O
- dTDP-4-dehydro-3-methyl-beta-L-rhamnose (MNXM1559809; metacycM:CPD-25722), C17H24N2O15P2, charge -2, SMILES CC1=CN([C@H]2C[C@H](O)[C@@H](COP(=O)([O-])OP(=O)([O-])O[C@H]3O[C@@H](C)C(=O)[C@@](C)(O)[C@H]3O)O2)C(=O)NC1=O
- H(+) (MNXM1; mnx:PROTON), H, charge 1, SMILES [H+]
- dTDP-4-dehydro-beta-L-rhamnose (MNXM1104310; chebi:62830), C16H22N2O15P2, charge -2, SMILES CC1=CN([C@H]2C[C@H](O)[C@@H](COP(=O)([O-])OP(=O)([O-])O[C@H]3O[C@@H](C)C(=O)[C@@H](O)[C@H]3O)O2)C(=O)NC1=O
- S-adenosyl-L-methionine (MNXM1363767; chebi:59789), C15H23N6O5S, charge 1, SMILES C[S+](CC[C@H]([NH3+])C(=O)[O-])C[C@H]1O[C@@H](N2C=NC3=C2N=CN=C3N)[C@H](O)[C@@H]1O
EC numbers: 2.1.1

The same reaction in each source database:
- MetaCyc RXN-23238: S-adenosyl-L-methionine + dTDP-4-dehydro-beta-L-rhamnose => dTDP-4-dehydro-3-methyl-beta-L-rhamnose + S-adenosyl-L-homocysteine + H+
